MNXR167122: reaction in the MetaNetX namespace

Reaction: (5Z,8Z,11Z,14Z)-eicosatetraenoyl-CoA + 1-hexadecanoyl-sn-glycero-3-phosphocholine = 1-hexadecanoyl-2-(5Z,8Z,11Z,14Z-eicosatetraenoyl)-sn-glycero-3-phosphocholine + CoA
Mass and charge balanced.
Compounds:
- (5Z,8Z,11Z,14Z)-eicosatetraenoyl-CoA (MNXM1104493; chebi:57368), C41H62N7O17P3S, charge -4, SMILES CCCCC/C=C\C/C=C\C/C=C\C/C=C\CCCC(=O)SCCNC(=O)CCNC(=O)[C@H](O)C(C)(C)COP(=O)([O-])OP(=O)([O-])OC[C@H]1O[C@@H](N2C=NC3=C2N=CN=C3N)[C@H](O)[C@@H]1OP(=O)([O-])[O-]
- 1-hexadecanoyl-sn-glycero-3-phosphocholine (MNXM1107742; chebi:72998), C24H50NO7P, charge 0, SMILES CCCCCCCCCCCCCCCC(=O)OC[C@@H](O)COP(=O)([O-])OCC[N+](C)(C)C
- 1-hexadecanoyl-2-(5Z,8Z,11Z,14Z-eicosatetraenoyl)-sn-glycero-3-phosphocholine (MNXM13925; chebi:73003), C44H80NO8P, charge 0, SMILES CCCCC/C=C\C/C=C\C/C=C\C/C=C\CCCC(=O)O[C@H](COC(=O)CCCCCCCCCCCCCCC)COP(=O)([O-])OCC[N+](C)(C)C
- CoA (MNXM727276; chebi:57287), C21H32N7O16P3S, charge -4, SMILES CC(C)(COP(=O)([O-])OP(=O)([O-])OC[C@H]1O[C@@H](N2C=NC3=C2N=CN=C3N)[C@H](O)[C@@H]1OP(=O)([O-])[O-])[C@@H](O)C(=O)NCCC(=O)NCCS

The same reaction in each source database:
- Rhea 35999: (5Z,8Z,11Z,14Z)-eicosatetraenoyl-CoA + 1-hexadecanoyl-sn-glycero-3-phosphocholine = 1-hexadecanoyl-2-(5Z,8Z,11Z,14Z-eicosatetraenoyl)-sn-glycero-3-phosphocholine + CoA
